A compound

Properties
Formula: C6H5NO4
Exact mass: 155.0219
Mol weight: 155.11

Reactions
6-Hydroxynicotinate + H2O + Oxygen <=> this compound + Hydrogen peroxide (R07221, EC 1.17.3.3)
this compound + H2O + Oxygen <=> Maleamate + CO2 + Formate (R07983)

Pathways
Nicotinate and nicotinamide metabolism (map00760)

This compound is 2,6-Dihydroxynicotinate.
KEGG compound C15523

Cross-references
PubChem: 17396515
ChEBI: 49087
J-GLOBAL: J662.711K
